ErbB/Ras pathway and Wnt pathway
Pathway Pathology . Andrea Rosner, et al. Am J Pathol. 2002 Sep;161(3):1087-1097. PMC1867237, F3

ErbB/Ras pathway and Wnt pathway. The morphological phenotypes of transgenic tumors reflect the signaling pathway activated by the transgene. The color of the studied transgenes indicates the observed phenotype: gray for ErbB2/Ras pathway-like, and black for Wnt pathway-like. Black links between genes indicate activation or inhibition. Gray dotted links show interpathway links, and open arrows symbolize transcriptional activation. I: ErbB2/neu and its intracytoplasmic substitute PyV-mT activate the phosphoinositol-(3) kinase [PI(3)K] and the Ras pathways, leading to accumulation of Myc and cyclin D1 in the nucleus. II: Fibroblast growth factor 3 (FGF3) [synonym, MMTV integration site 2 gene (Int2)] and keratinocyte growth factor (KGF) [synonym, fibroblast growth factor 7 (FGF7)] both bind to the same receptor, fibroblast growth factor receptor 2 III β (FGFR 2 III β). The intracellular signal transduction varies depending on organ, tissue maturity, and species. Our results suggest an activation of the Wnt pathway in FGF transgenic mouse mammary tumors. III: Wnt1 or Wnt10b bind to Frizzled, and activate the mouse dishevelled homolog 1 (Dvl1). Protein kinase CK2 (CK2) also phosphorylates and stabilizes β-catenin and Dvl1. Dvl1 inhibits the activity of glycogen synthase kinase-3β (GSK3β), leading to an accumulation of β-catenin. The degradation of β-catenin depends on complex formation with several proteins including the adenomatous polyposis of the colon gene product (APC). If β-catenin accumulates, it translocates into the nucleus and induces the transcription of target genes, including Myc and Cyclin D1.

Text mining of the figure suggests these Homo sapiens genes: WNT10B, ERBB2, DVL1, GSK3B, APC, CTNNB1, MYC
Text mining of the figure suggests these Mus musculus genes: Wnt10b, Fgf3, Wnt1, Erbb2, Dvl1, Gsk3b, Apc, ras, Ctnnb1, Myc, di
